iEC1349_Crooks: Membrane Lipid Metabolism
Organism: Escherichia coli ATCC 8739
60 reactions and 15 genes.
The model file names no subsystems; reactions are grouped by the subsystem or pathway that their identifiers have in BiGG, VMH, KEGG or MetaCyc, so a group may be only a fragment of its pathway.

1. Acyl-CoA dehydrogenase (octadecanoyl-CoA) (ACOAD8f)
   FAD + Stearoyl-CoA (n-C18:0CoA) ⇌ FADH2 + Trans-Octadec-2-enoyl-CoA  (cytosol)
   Genes: fadE [ECOLC_RS18245]

2. 3-hydroxyacyl-CoA dehydratase (3-hydroxyoctadecanoyl-CoA) (ECOAH8), EC 4.2.1.134, 4.2.1.17
   (S)-3-Hydroxyoctadecanoyl-CoA ⇌ H2O + Trans-Octadec-2-enoyl-CoA  (cytosol)
   Genes: ECOLC_RS22465 or ECOLC_RS07060

3. 3-cis-2-trans-enoyl-CoA isomerase (CTECOAI8_copy1), EC 5.3.3.8
   Octadecenoyl-CoA (n-C18:1CoA) ⇌ Trans-Octadec-2-enoyl-CoA  (cytosol)
   Genes: ECOLC_RS22465

4. 3-cis-2-trans-enoyl-CoA isomerase (CTECOAI6_copy2), EC 5.3.3.8
   Tetradecenoyl-CoA (n-C14:1CoA) → Trans-Tetradec-2-enoyl-CoA  (cytosol)
   Genes: ECOLC_RS22465

5. Acyl-CoA dehydrogenase (tetradecanoyl-CoA) (ACOAD6f), EC 1.3.99.3, 1.3.8.9, 1.3.99.-, 1.3.3.6, 1.3.8.8, 1.3.8.7
   FAD + Tetradecanoyl-CoA (n-C14:0CoA) ⇌ FADH2 + Trans-Tetradec-2-enoyl-CoA  (cytosol)
   Genes: fadE [ECOLC_RS18245]

6. 3-hydroxyacyl-CoA dehydratase (3-hydroxytetradecanoyl-CoA) (ECOAH6), EC 4.2.1.17, 4.2.1.74
   (S)-3-Hydroxytetradecanoyl-CoA ⇌ H2O + Trans-Tetradec-2-enoyl-CoA  (cytosol)
   Genes: ECOLC_RS22465 or ECOLC_RS07060

7. 3-cis-2-trans-enoyl-CoA isomerase (CTECOAI6_copy1), EC 5.3.3.8
   Tetradecenoyl-CoA (n-C14:1CoA) ⇌ Trans-Tetradec-2-enoyl-CoA  (cytosol)
   Genes: ECOLC_RS22465

8. 3-cis-2-trans-enoyl-CoA isomerase (CTECOAI7_copy1), EC 5.3.3.8
   Hexadecenoyl-CoA (n-C16:1CoA) ⇌ Trans-Hexadec-2-enoyl-CoA  (cytosol)
   Genes: ECOLC_RS22465

9. Acyl-CoA dehydrogenase (hexadecanoyl-CoA) (ACOAD7f), EC 1.3.99.3, 1.3.8.9, 1.3.99.-, 1.3.3.6, 1.3.8.8, 1.3.8.7
   FAD + Palmitoyl-CoA (n-C16:0CoA) ⇌ FADH2 + Trans-Hexadec-2-enoyl-CoA  (cytosol)
   Genes: fadE [ECOLC_RS18245]

10. 3-hydroxyacyl-CoA dehydratase (3-hydroxyhexadecanoyl-CoA) (ECOAH7), EC 4.2.1.17, 4.2.1.74
   (S)-3-Hydroxyhexadecanoyl-CoA ⇌ H2O + Trans-Hexadec-2-enoyl-CoA  (cytosol)
   Genes: ECOLC_RS22465 or ECOLC_RS07060

11. 3-cis-2-trans-enoyl-CoA isomerase (CTECOAI7_copy2), EC 5.3.3.8
   Hexadecenoyl-CoA (n-C16:1CoA) → Trans-Hexadec-2-enoyl-CoA  (cytosol)
   Genes: ECOLC_RS22465

12. 3-cis-2-trans-enoyl-CoA isomerase (CTECOAI8_copy2), EC 5.3.3.8
   Octadecenoyl-CoA (n-C18:1CoA) → Trans-Octadec-2-enoyl-CoA  (cytosol)
   Genes: ECOLC_RS22465

13. Acetyl-CoA C-acyltransferase (dodecanoyl-CoA) (r) (ACACT6r), EC 2.3.1.9, 2.3.1.16
   Acetyl-CoA + Dodecanoyl-CoA (n-C12:0CoA) ⇌ 3-Oxotetradecanoyl-CoA + CoA  (cytosol)
   Genes: ECOLC_RS07055 or ECOLC_RS22470

14. 3-hydroxyacyl-CoA dehydrogenase (3-oxotetradecanoyl-CoA) (HACD6), EC 1.1.1.35, 1.1.1.211
   3-Oxotetradecanoyl-CoA + H+ + NADH ⇌ (S)-3-Hydroxytetradecanoyl-CoA + NAD+  (cytosol)
   Genes: ECOLC_RS22465 or ECOLC_RS07060

15. 3-hydroxyacyl-CoA dehydrogenase (3-oxotetradecanoyl-CoA) (HACD6i), EC 1.1.1.35, 1.1.1.211
   (S)-3-Hydroxytetradecanoyl-CoA + NAD+ → 3-Oxotetradecanoyl-CoA + H+ + NADH  (cytosol)
   Genes: ECOLC_RS22465 or ECOLC_RS07060

16. 3-ketoacyl-CoA thiolase (ACACT9)
   3-Oxotetradecanoyl-CoA + CoA → Acetyl-CoA + Dodecanoyl-CoA (n-C12:0CoA)  (cytosol)
   Genes: ECOLC_RS22470 or ECOLC_RS07055

17. Acetyl-CoA carboxylase (ACCOAC), EC 6.4.1.2
   Acetyl-CoA + ATP + Bicarbonate → ADP + H+ + Malonyl CoA + Phosphate  (cytosol)
   Genes: ECOLC_RS18680 and ECOLC_RS07180 and ECOLC_RS02405 and ECOLC_RS02400

18. Malonyl-CoA-ACP transacylase (MCOATA), EC 2.3.1.85, 2.3.1.86, 2.3.1.0, 2.3.1.39, 2.3.1.-
   Acyl carrier protein + Malonyl CoA ⇌ CoA + Malonyl-[acyl-carrier protein]  (cytosol)
   Genes: ECOLC_RS13450 and ECOLC_RS13460

19. Beta-ketoacyl-ACP synthase (KAS14), EC 2.3.1.180, 2.3.1.85, 2.3.1.86, 2.3.1.179, 2.3.1.-, 2.3.1.41
   Acetyl-ACP + H+ + Malonyl-[acyl-carrier protein] → Acyl carrier protein + Acetoacetyl-ACP + CO2  (cytosol)
   Genes: ECOLC_RS07145 or ECOLC_RS13445

20. Acetyl-CoA ACP transacylase (ACOATA), EC 2.3.1.180, 2.3.1.85, 2.3.1.86, 2.3.1.179, 2.3.1.-, 2.3.1.38, 2.3.1.41
   Acyl carrier protein + Acetyl-CoA ⇌ Acetyl-ACP + CoA  (cytosol)
   Genes: ECOLC_RS13450 and ECOLC_RS13465

21. Beta-ketoacyl-ACP synthase (2) (KAS15), EC 2.3.1.180
   Acetyl-CoA + H+ + Malonyl-[acyl-carrier protein] → Acetoacetyl-ACP + CO2 + CoA  (cytosol)
   Genes: ECOLC_RS13465

22. Malonyl-ACP decarboxylase (MACPD), EC 4.1.1.87
   H+ + Malonyl-[acyl-carrier protein] → Acetyl-ACP + CO2  (cytosol)
   Genes: ECOLC_RS07145

23. Acetyl-CoA C-acetyltransferase (ACACT1r), EC 2.3.1.9
   2 Acetyl-CoA ⇌ Acetoacetyl-CoA + CoA  (cytosol)
   Genes: ECOLC_RS07635 or ECOLC_RS07055 or ECOLC_RS22470

24. 3-hydroxyacyl-CoA dehydrogenase (acetoacetyl-CoA) (HACD1), EC 1.1.1.35
   Acetoacetyl-CoA + H+ + NADH ⇌ (S)-3-Hydroxybutanoyl-CoA + NAD+  (cytosol)
   Genes: ECOLC_RS22465 or ECOLC_RS07060

25. 3-hydroxyacyl-CoA dehydratase (3-hydroxybutanoyl-CoA) (ECOAH1), EC 4.2.1.150, 4.2.1.17, 4.2.1.55
   (S)-3-Hydroxybutanoyl-CoA ⇌ Crotonoyl-CoA + H2O  (cytosol)
   Genes: ECOLC_RS22465 or ECOLC_RS07060

26. Acyl-CoA dehydrogenase (butanoyl-CoA) (ACOAD1f), EC 1.3.99.3, 1.3.8.1, 1.3.99.-, 1.3.3.6, 1.3.8.7
   Butanoyl-CoA + FAD ⇌ Crotonoyl-CoA + FADH2  (cytosol)
   Genes: fadE [ECOLC_RS18245]

27. 3-hydroxyacyl-CoA dehydrogenase (acetoacetyl-CoA) (HACD1i), EC 1.1.1.35
   (S)-3-Hydroxybutanoyl-CoA + NAD+ → Acetoacetyl-CoA + H+ + NADH  (cytosol)
   Genes: ECOLC_RS22465 or ECOLC_RS07060

28. 3-ketoacyl-CoA thiolase (KAT1), EC 2.3.1.9
   Acetoacetyl-CoA + CoA → 2 Acetyl-CoA  (cytosol)
   Genes: ECOLC_RS07055 or ECOLC_RS22470

29. Acetyl-CoA C-acyltransferase (butanoyl-CoA) (r) (ACACT2r), EC 2.3.1.9, 2.3.1.16
   Acetyl-CoA + Butanoyl-CoA ⇌ 3-Oxohexanoyl-CoA + CoA  (cytosol)
   Genes: ECOLC_RS07055 or ECOLC_RS22470

30. 3-hydroxyacyl-CoA dehydrogenase (3-oxohexanoyl-CoA) (HACD2), EC 1.1.1.35, 1.1.1.211
   3-Oxohexanoyl-CoA + H+ + NADH ⇌ (S)-3-Hydroxyhexanoyl-CoA + NAD+  (cytosol)
   Genes: ECOLC_RS22465 or ECOLC_RS07060

31. 3-hydroxyacyl-CoA dehydratase (3-hydroxyhexanoyl-CoA) (ECOAH2), EC 4.2.1.17, 4.2.1.74
   (S)-3-Hydroxyhexanoyl-CoA ⇌ H2O + Trans-Hex-2-enoyl-CoA  (cytosol)
   Genes: ECOLC_RS22465 or ECOLC_RS07060

32. Acyl-CoA dehydrogenase (hexanoyl-CoA) (ACOAD2f), EC 1.3.99.3
   FAD + Hexanoyl-CoA (n-C6:0CoA) ⇌ FADH2 + Trans-Hex-2-enoyl-CoA  (cytosol)
   Genes: fadE [ECOLC_RS18245]

33. 3-hydroxyacyl-CoA dehydrogenase (3-oxohexanoyl-CoA) (HACD2i), EC 1.1.1.35, 1.1.1.211
   (S)-3-Hydroxyhexanoyl-CoA + NAD+ → 3-Oxohexanoyl-CoA + H+ + NADH  (cytosol)
   Genes: ECOLC_RS22465 or ECOLC_RS07060

34. 3-ketoacyl-CoA thiolase (ACACT11)
   3-Oxohexanoyl-CoA + CoA → Acetyl-CoA + Butanoyl-CoA  (cytosol)
   Genes: ECOLC_RS22470 or ECOLC_RS07055

35. Acetyl-CoA C-acyltransferase (hexanoyl-CoA) (r) (ACACT3r), EC 2.3.1.9
   Acetyl-CoA + Hexanoyl-CoA (n-C6:0CoA) ⇌ 3-Oxooctanoyl-CoA + CoA  (cytosol)
   Genes: ECOLC_RS07055 or ECOLC_RS22470

36. 3-hydroxyacyl-CoA dehydrogenase (3-oxooctanoyl-CoA) (HACD3), EC 1.1.1.35, 1.1.1.211
   3-Oxooctanoyl-CoA + H+ + NADH ⇌ (S)-3-Hydroxyoctanoyl-CoA + NAD+  (cytosol)
   Genes: ECOLC_RS22465 or ECOLC_RS07060

37. 3-hydroxyacyl-CoA dehydratase (3-hydroxyoctanoyl-CoA) (ECOAH3), EC 4.2.1.17, 4.2.1.74
   (S)-3-Hydroxyoctanoyl-CoA ⇌ H2O + Trans-Oct-2-enoyl-CoA  (cytosol)
   Genes: ECOLC_RS22465 or ECOLC_RS07060

38. Acyl-CoA dehydrogenase (octanoyl-CoA) (ACOAD3f), EC 1.3.99.3, 1.3.99.-, 1.3.3.6, 1.3.8.8, 1.3.8.7
   FAD + Octanoyl-CoA (n-C8:0CoA) ⇌ FADH2 + Trans-Oct-2-enoyl-CoA  (cytosol)
   Genes: fadE [ECOLC_RS18245]

39. 3-hydroxyacyl-CoA dehydrogenase (3-oxooctanoyl-CoA) (HACD3i), EC 1.1.1.35, 1.1.1.211
   (S)-3-Hydroxyoctanoyl-CoA + NAD+ → 3-Oxooctanoyl-CoA + H+ + NADH  (cytosol)
   Genes: ECOLC_RS07060 or ECOLC_RS22465

40. 3-ketoacyl-CoA thiolase (ACACT8)
   3-Oxooctanoyl-CoA + CoA → Acetyl-CoA + Hexanoyl-CoA (n-C6:0CoA)  (cytosol)
   Genes: ECOLC_RS07055 or ECOLC_RS22470

41. Acetyl-CoA C-acyltransferase (octanoyl-CoA) (r) (ACACT4r), EC 2.3.1.9, 2.3.1.16
   Acetyl-CoA + Octanoyl-CoA (n-C8:0CoA) ⇌ 3-Oxodecanoyl-CoA + CoA  (cytosol)
   Genes: ECOLC_RS07055 or ECOLC_RS22470

42. 3-hydroxyacyl-CoA dehydrogenase (3-oxodecanoyl-CoA) (HACD4), EC 1.1.1.35, 1.1.1.211
   3-Oxodecanoyl-CoA + H+ + NADH ⇌ (S)-3-Hydroxydecanoyl-CoA + NAD+  (cytosol)
   Genes: ECOLC_RS22465 or ECOLC_RS07060

43. 3-hydroxyacyl-CoA dehydratase (3-hydroxydecanoyl-CoA) (ECOAH4), EC 4.2.1.17, 4.2.1.74
   (S)-3-Hydroxydecanoyl-CoA ⇌ Trans-Dec-2-enoyl-CoA + H2O  (cytosol)
   Genes: ECOLC_RS22465 or ECOLC_RS07060

44. Acyl-CoA dehydrogenase (decanoyl-CoA) (ACOAD4f), EC 1.3.99.3
   Decanoyl-CoA (n-C10:0CoA) + FAD ⇌ Trans-Dec-2-enoyl-CoA + FADH2  (cytosol)
   Genes: fadE [ECOLC_RS18245]

45. 3-hydroxyacyl-CoA dehydrogenase (3-oxodecanoyl-CoA) (HACD4i), EC 1.1.1.35, 1.1.1.211
   (S)-3-Hydroxydecanoyl-CoA + NAD+ → 3-Oxodecanoyl-CoA + H+ + NADH  (cytosol)
   Genes: ECOLC_RS22465 or ECOLC_RS07060

46. 3-ketoacyl-CoA thiolase (ACACT13)
   3-Oxodecanoyl-CoA + CoA → Acetyl-CoA + Octanoyl-CoA (n-C8:0CoA)  (cytosol)
   Genes: ECOLC_RS07055 or ECOLC_RS22470

47. Acetyl-CoA C-acyltransferase (decanoyl-CoA) (r) (ACACT5r), EC 2.3.1.9
   Acetyl-CoA + Decanoyl-CoA (n-C10:0CoA) ⇌ 3-Oxododecanoyl-CoA + CoA  (cytosol)
   Genes: ECOLC_RS07055 or ECOLC_RS22470

48. 3-hydroxyacyl-CoA dehydrogenase (3-oxododecanoyl-CoA) (HACD5), EC 1.1.1.35, 1.1.1.211
   3-Oxododecanoyl-CoA + H+ + NADH ⇌ (S)-3-Hydroxydodecanoyl-CoA + NAD+  (cytosol)
   Genes: ECOLC_RS22465 or ECOLC_RS07060

49. 3-hydroxyacyl-CoA dehydratase (3-hydroxydodecanoyl-CoA) (ECOAH5), EC 4.2.1.17, 4.2.1.74
   (S)-3-Hydroxydodecanoyl-CoA ⇌ Trans-Dodec-2-enoyl-CoA + H2O  (cytosol)
   Genes: ECOLC_RS22465 or ECOLC_RS07060

50. Acyl-CoA dehydrogenase (dodecanoyl-CoA) (ACOAD5f), EC 1.3.99.3, 1.3.99.-, 1.3.3.6, 1.3.8.8, 1.3.8.7
   Dodecanoyl-CoA (n-C12:0CoA) + FAD ⇌ Trans-Dodec-2-enoyl-CoA + FADH2  (cytosol)
   Genes: fadE [ECOLC_RS18245]

51. 3-hydroxyacyl-CoA dehydrogenase (3-oxododecanoyl-CoA) (HACD5i), EC 1.1.1.35, 1.1.1.211
   (S)-3-Hydroxydodecanoyl-CoA + NAD+ → 3-Oxododecanoyl-CoA + H+ + NADH  (cytosol)
   Genes: ECOLC_RS22465 or ECOLC_RS07060

52. 3-ketoacyl-CoA thiolase (ACACT10)
   3-Oxododecanoyl-CoA + CoA → Acetyl-CoA + Decanoyl-CoA (n-C10:0CoA)  (cytosol)
   Genes: ECOLC_RS07055 or ECOLC_RS22470

53. Acetyl-CoA C-acyltransferase (tetradecanoyl-CoA) (r) (ACACT7r), EC 2.3.1.9, 2.3.1.16, 2.3.1.155
   Acetyl-CoA + Tetradecanoyl-CoA (n-C14:0CoA) ⇌ 3-Oxohexadecanoyl-CoA + CoA  (cytosol)
   Genes: ECOLC_RS07055 or ECOLC_RS22470

54. 3-hydroxyacyl-CoA dehydrogenase (3-oxohexadecanoyl-CoA) (HACD7), EC 1.1.1.35, 1.1.1.211
   3-Oxohexadecanoyl-CoA + H+ + NADH ⇌ (S)-3-Hydroxyhexadecanoyl-CoA + NAD+  (cytosol)
   Genes: ECOLC_RS22465 or ECOLC_RS07060

55. 3-hydroxyacyl-CoA dehydrogenase (3-oxohexadecanoyl-CoA) (HACD7i), EC 1.1.1.35, 1.1.1.211
   (S)-3-Hydroxyhexadecanoyl-CoA + NAD+ → 3-Oxohexadecanoyl-CoA + H+ + NADH  (cytosol)
   Genes: ECOLC_RS22465 or ECOLC_RS07060

56. 3-ketoacyl-CoA thiolase (ACACT12)
   3-Oxohexadecanoyl-CoA + CoA → Acetyl-CoA + Tetradecanoyl-CoA (n-C14:0CoA)  (cytosol)
   Genes: ECOLC_RS22470 or ECOLC_RS07055

57. Acetyl-CoA acyltransferase (hexadecanoyl-CoA), (r) (ACACT8r_copy1)
   3-Oxooctadecanoyl-CoA + CoA ⇌ Acetyl-CoA + Palmitoyl-CoA (n-C16:0CoA)  (cytosol)
   Genes: ECOLC_RS07055 or ECOLC_RS22470

58. 3-hydroxyacyl-CoA dehydrogenase (3-oxooctadecanoyl-CoA), peroxisomal (HACD8), EC 1.1.1.35
   3-Oxooctadecanoyl-CoA + H+ + NADH ⇌ (S)-3-Hydroxyoctadecanoyl-CoA + NAD+  (cytosol)
   Genes: ECOLC_RS22465 or ECOLC_RS07060

59. 3-hydroxyacyl-CoA dehydrogenase (3-oxooctadecanoyl-CoA) (HACD8i), EC 1.1.1.35
   (S)-3-Hydroxyoctadecanoyl-CoA + NAD+ → 3-Oxooctadecanoyl-CoA + H+ + NADH  (cytosol)
   Genes: ECOLC_RS22465 or ECOLC_RS07060

60. Acetyl-CoA acyltransferase (hexadecanoyl-CoA), (r) (ACACT8r_copy2)
   3-Oxooctadecanoyl-CoA + CoA → Acetyl-CoA + Palmitoyl-CoA (n-C16:0CoA)  (cytosol)
   Genes: ECOLC_RS22470 or ECOLC_RS07055

Genes: ECOLC_RS07055, ECOLC_RS22470, ECOLC_RS18680, ECOLC_RS07180, ECOLC_RS02405, ECOLC_RS02400, ECOLC_RS07635, fadE, ECOLC_RS13450, ECOLC_RS13465, ECOLC_RS22465, ECOLC_RS07060, ECOLC_RS07145, ECOLC_RS13445, ECOLC_RS13460